Organism: Trichodesmium erythraeum (strain IMS101)

Sub-pathway: L-threonine from L-aspartate
Step 4 of 5: Homoserine kinase, gene thrB (Tery_1018), UniProt Q117D0, EC 2.7.1.39
  L-homoserine + ATP = O-phospho-L-homoserine + ADP + H(+) [RHEA:13985]
  Location: Cytoplasm
  Evidence for the pathway: by sequence model

Pathway: L-threonine biosynthesis (amino-acid biosynthesis) in Trichodesmium erythraeum (strain IMS101).
